Clomiphene
Danio rerio, Comparative Toxicogenomics Database, MeSH D002996

Interactions in context:
- Clomiphene binds to and results in increased activity of ESR2A protein (PMID 33049310)
- Clomiphene binds to and results in increased activity of PPARG protein (PMID 33049310)
- Clomiphene binds to and results in increased activity of THRAA protein (PMID 33049310)
- Clomiphene binds to and results in increased activity of THRB protein (PMID 33049310)
